MNXR114151: AMP:phosphate (5-phospho-alpha-D-ribosyl)transferase

Reaction: adenine + alpha-D-ribose 1,5-bisphosphate = AMP + phosphate
Mass and charge balanced.
Compounds:
- adenine (MNXM168; chebi:16708), C5H5N5, charge 0, SMILES NC1=C2N=CNC2=NC=N1
- alpha-D-ribose 1,5-bisphosphate (MNXM740983; chebi:68688), C5H8O11P2, charge -4, SMILES O=P([O-])([O-])OC[C@H]1O[C@H](OP(=O)([O-])[O-])[C@H](O)[C@@H]1O
- AMP (MNXM728294; chebi:456215), C10H12N5O7P, charge -2, SMILES NC1=NC=NC2=C1N=CN2[C@@H]1O[C@H](COP(=O)([O-])[O-])[C@@H](O)[C@H]1O
- phosphate (MNXM9; chebi:43474), HO4P, charge -2, SMILES [H]OP(=O)([O-])[O-]
EC numbers: 2.4.2.57 (AMP phosphorylase)

The same reaction in each source database:
- KEGG R10836 (AMP:phosphate (5-phospho-alpha-D-ribosyl)transferase): AMP + Orthophosphate <=> Adenine + D-Ribose 1,5-bisphosphate
- MetaCyc RXN-8800: AMP + phosphate => adenine + alpha-D-ribose 1,5-bisphosphate
- Rhea 36975: AMP + phosphate = alpha-D-ribose 1,5-bisphosphate + adenine
- ModelSEED rxn25163 (RXN-8800.c): Phosphate + AMP = Adenine + Ribose 1,5-bisphosphate
